EC 2.4.99.8: alpha-N-acetylneuraminate alpha-2,8-sialyltransferase (BRENDA)
Reaction: CMP-N-acetylneuraminate + alpha-N-acetylneuraminyl-(2->3)-beta-D-galactosyl-R = CMP + alpha-N-acetylneuraminyl-(2->8)-alpha-N-acetylneuraminyl-(2->3)-beta-D-galactosyl-R
Class: Transferases > Glycosyltransferases > Transferring other glycosyl groups
Synonyms: alpha-2,8-polysialyltransferase, alpha-2,8-PST, alpha-2,8-sialyltransferase, alpha-2,8-sialyltransferase 8A, alpha2,8-sialyltransferase, alpha2,8S-T, CMP-NAcNeu:GM3 ganglioside sialyltransferase, CMP-NeuAc:GD3(alpha 2-8) sialyltransferase, CMP-NeuAc:GM3 alpha 2,8-sialyltransferase, CMP-NeuAc:LM1(alpha 2-8) sialyltransferase, CMP-sialic acid:GM3 sialyltransferase, CST-II, CstII, ganglioside GD3 synthase, ganglioside GD3 synthetase, ganglioside GD3-synthase, ganglioside GT3 synthase, GD3 synthase, GD3 synthase long isoform, GD3 synthase short isoform, GD3S, hST8Sia III, membrane-associated polysialyltransferase, NmB-polyST, polysialyltransferase, polyST, Pst, SAT-2, Sia-alpha2,3-Gal-beta1,4-GlcNAc-R:alpha2,8-sialyltransferase, sialyltransferase, sialyltransferase II, sialyltransferase, cytidine monophosphoacetylneuraminate-ganglioside GM3, sialyltransferase-X, ST-II, ST8, ST8Sia I, ST8Sia-1, ST8Sia-I, ST8Sia-VI, ST8Sia1, ST8SIA4, ST8SiaI, ST8SiaII, St8SiaIII, ST8SiaIV, ST8SiaV, ST8SiaVI, ST8SiaVIIA, Stx